NEU4 (Homo sapiens): relations recorded in KEGG
These relations were computed from reaction records, so a cited paper may support only one of the underlying steps.

NEU4 catalyses a step that precedes the step catalysed by CMAS [PMID 9689047, 10191093]; NPL.